Organism: Mus musculus

Receptors in cell-cell communication lists:
- Ackr1 (Atypical chemokine receptor 1): listed by Cain 2020, Yuzwa 2016
- Cxcr1 (C-X-C chemokine receptor type 1): listed by Cain 2020, Yuzwa 2016
- Cxcr2 (C-X-C chemokine receptor type 2): listed by Cain 2020, Yuzwa 2016
- Cd79a (B-cell antigen receptor complex-associated protein alpha chain): listed by Cain 2020
- Kdr (Vascular endothelial growth factor receptor 2): listed by Cain 2020
- Sdc1 (Syndecan-1): listed by Cain 2020
- Sdc2 (Syndecan-2): listed by Cain 2020
- Sdc3 (Syndecan-3): listed by Cain 2020

Ligand: Cxcl15
Protein name: C-X-C motif chemokine 15